EN1 (engrailed homeobox 1)
Homo sapiens, OmniPath curated transcription factor targets

Targets, with the resources that list them (2):
- FGF8 (fibroblast growth factor 8): CollecTRI, ExTRI, SIGNOR; PMID 10026229, 9927596
- UTRN (utrophin): CollecTRI, DoRothEA, DoRothEA-A, ExTRI, HTRI, HTRIdb, TRRUST; PMID 21672318
